Curated chemical-gene interactions, Comparative Toxicogenomics Database (part 3 of 4)
Organism: Rattus norvegicus

- Klc2, Klhdc7a, Kpna1, Kpnb1, Kremen1, Krt76, Krt8, Krtcap2, Lad1, Lama4, Lama5, Lamb1, Lamp2, Lancl2, Lbp, Ldha, Ldlrad4, Letm1, Lgals8, Limk1, Litaf, Adgrl2, Lrba, Lrp10, Lrp6, Lrpprc, Lrrc32, Lrrc42, Lrrc59, Lrrc8c, Lrrfip1, Lsm2, Lsm3, Lsm4, Ltbr, Lxn, Ly96, Lyar, Lypd6b, Lypla2, M6pr, Macroh2a1, Mad1l1, Maff, Magoh, Mamdc4, Map2k1, Map2k2, Map4, Map7d1, Mark1, Mark3, Mcam, Mcfd2, Mcm4, Mcts2, Mdh1, Mdh2, Med10, Mef2d, Meox1, Slc61a1, Mgat2, Micall2, Mid1ip1, Midn, Mif, Mindy4, Minpp1, Mipep, Mk1, Mlst8, Mlx, Mmp15, Mmp23, Morf4l2, Mpc1, Mpv17l2, Mras, Mrc2, Mrpl10, Mrpl11, Mrpl12, Mrpl13, Mrpl14, Mrpl19, Mrpl22, Mrpl23, Mrpl24, Mrpl27, Mrpl32, Mrpl37, Mrpl40, Mrpl41, Mrpl49, Mrpl51, Mrpl53, Mrpl54, Mrpl55, Mrps12, Mrps17, Mrps21, Mrps23, Mrps25, Mrps34, Mrto4, Msh2, Mta2, Mtch2, Mthfd1, Mthfd2, Mto1, Mtpap, Mtpn, Mtx2, Mtx3, Myef2, Cops9, Myl12a, Myl12b, Myl9, Myo19, Myo1d, Myo5c, Hemk2, Naa20, Naa38, Nadk, Naprt, Nbas, Ncapg2, Ncbp1, Nceh1, Ncf4, Nck2, Nckap1, Ncstn, Ndc1, Ndfip2, Ndufa12, Ndufab1, Ndufaf1, Ndufaf3, Ndufaf4, Ndufaf7, Ndufb5, Ndufb6, Ndufc2, Ndufs1, Ndufs3 (PMID 30047161)
- Ndufs4, Ndufs6, Ndufs8, Nedd8, Nek2, Nell2, Nenf, Nfkb2, Ngef, Nhp2, Nid2, Nifk, Nip7, Nipa2, Nkain1, Nme1, Nnt, Noa1, Noc4l, Nop58, Nos3, Nostrin, Notch4, Npc1, Nr4a1, Nras, Nrtn, Nsf, Nsfl1c, Nsmce1, Nsmce4a, Nsun4, Nubp1, Nubp2, Nudcd2, Nudt13, Nup133, Nup155, Nup205, Nup35, Nup62, Nup93, Nutf2, Nxt1, Ola1, Olfml2a, Olfml2b, Olr1, Opa3, Ost4, Oxsr1, P4hb, Padi2, Pafah1b2, Pak1ip1, Pam16, Pappa, Papss2, Paqr3, Paqr4, Pard6b, Parva, Pbdc1, Pcgf3, Pcmt1, Pcna, Pctp, Pdcd2l, Pde1a, Pdgfrb, Pdhb, Pdhx, Pdlim7, Pdxk, Pdzd11, Pea15, Pelp1, Pemt, Pet100, Pex2, Pfkp, Pfn1, Pfn2, Pgam1, Pgam5, Pgk1, Pgm3, Phf19, Phgdh, Phkg2, Phpt1, Pigk, Pigt, Pigy, Pip4k2a, Pitpna, Pla1a, Pla2g12a, Pla2g2d, Pla2g4a, Plek2, Plekhb2, Pmepa1, Pmpca, Pmpcb, Pno1, Pnp, Pold1, Pole3, Polr2d, Polr2g, Polr3d, Pomp, Pou3f1, Ppa1, Plpp1, Ppargc1a, Ppcs, Ppdpf, Ppia, Ppib, Ppil3, Ppme1, Ppp1r2, Ppp1r35, Ppp2r1b, Ppp2r5c, Ppp4r1, Ppp6r1, Pprc1, Slc66a3, Praf2, Prdx1, Prdx3, Prdx4, Prep, Prepl, Prim2, Prkaca, Prkar1a, Cavin3, Prkcz, Proc, Prpf4, Prpf40a, Prps2, Prr13, Prrx1, Prss23, Psd (PMID 30047161)
- Psip1, Psma1, Psma3, Psma3l, Psma4, Psma6, Psma7, Psmb1, Psmb10, Psmb2, Psmb3, Psmb4, Psmc2, Psmc3ip, Psmd1, Psmd2, Psmd3, Psmd9, Psme2, Ptbp3, Ptdss1, Ptges2, Ptges3, Ptgfrn, Ptgr2, Pthlh, Ptms, Ptpn1, Ptpn12, Ptpra, Ptprg, Ptrh2, Purb, Pvr, Qrich2, Qsox2, Rab11fip4, Rab11fip5, Rab13, Rab14, Rab17, Rab18, Rab1a, Rab31, Rab35, Rab29, Rab8a, Rab8b, Rac1, Rad18, Rad21, Rad23b, Rad51ap1, Rae1, Rala, Ralb, Ramp3, Ran, Ranbp6, Rangap1, Rapgef2, Rasip1, Rasl2-9, Raver1, Rbm19, Rbm28, Rbmx2, Rce1, Rdh10, Reep3, Rell2, Rer1, Rexo2, Rfc2, Rfc4, Rgs5, Rhbdd2, Rhbdl2, Rheb, Rhoc, Ripk3, Ripply3, Rnaset2, Rnf144b, Rnf220, Rnmt, Romo1, Ros1, Rpa2, Rpa3, Rpia, Rpl38, Rpl7l1, Rpn1, Rpp21, Rps27l, Rps6ka1, Rps6ka3, Rraga, Rragc, Rrbp1, Rrm1, Rrp1b, Rsrc1, Rtcb, Rtn4rl1, Ruvbl1, S100a4, S100a5, S100a6, S1pr1, Sae1, Samd4a, Samd4b, Sar1a, Sat1, Scamp2, Scarb2, Schip1, Scrib, Sct, Sdad1, Sdc1, Sdc4, Sdf4, Sdhb, Sdhd, Sec13, Sec14l1, Sec23a, Sec23b, Sec61g, Selenot, Sema3f, Sema6d, Sema7a, Senp3, Serpinb7, Serpine2, Serpinh1, Setd6, Sfn, Sft2d1, Sgk1, Sh2b3, Sh3bgrl3, Shc1, Shc3, Sem1, Shkbp1 (PMID 30047161)
- Shmt2, Sipa1, Sipa1l2, Skap2, Slc10a7, Slc11a2, Slc12a2, Slc16a13, Slc20a2, Slc22a7, Slc25a10, Slc25a13, Slc25a25, Slc25a29, Slc25a5-ps11, Slc29a1, Slc31a2, Slc35a3, Slc35a4, Slc35b2, Slc35b4, Slc35d1, Slc35f6, Slc35g1, Slc37a2, Slc37a3, Slc39a10, Slc39a8, Slc41a3, Slc52a2, Slc5a6, Slirp, Slx4, Smap1, Smc4, Smco4, Smdt1, Smurf1, Snai1, Snap23, Sncb, Snrnp27, Snrpb, Snrpd1, Snrpd3, Snrpg, Snx3, Sod3, Sord, Spcs1, Spcs3, Spdl1, Spart, Spink8, Spn, Spry4, Spryd3, Spryd7, Sptssa, Sqle, Srd5a3, Srm, Srp14, Srp19, Srp54a, Srp9, Srpx2, Srsf10, Ssr1, Ssr2, Ssr3, Ssr4, Ssu72, Ssx2ip, St7, Stac, Stag3, Stard3nl, Stard4, Steap1, Stimate, Stk38l, Stk40, Strada, Strap, Strip1, Stt3b, Sulf2, Sult1b1, Sumf1, Sumo1, Sumo2, Surf4, Syde1, Syt7, Taf13, Taf2, Taf9, Tagln, Tagln2, Tamm41, Tardbp, Tars1, Tas1r1, Tafazzin, Tbc1d31, Tbcb, Tbrg4, Tbx2, Tbxa2r, Tceal8, Elob, Tcn2, Tcp1, Ten1, Tfb1m, Tfcp2l1, Tgfbr1, Tgm2, Timm17a, Timm23, Timm8b, Timmdc1, Tm9sf1, Tm9sf2, Tmed4, Tmed5, Tmed7, Tmem108, Tmem120a, Tmem120b, Tmem123, Tmem129, Tmem134, Tmem135, Tmem138, Tmem151a, Tmem165, Tmem181, Tmem183a, Tmem184b, Peds1, Tmem204, Tmem208, Tmem209, Tmem40, Tmem50a, Tmem54, Tmem65, Tmem88 (PMID 30047161)
- Tmem9, Tmem97, Tmem9b, Tmod1, Tmprss6, Tmtc4, Tnfaip1, Tnfrsf22, Tnik, Cnot12, Tomm40, Tomm5, Tomm7, Topbp1, Tor4a, Tp53inp2, Tpbgl, Tpd52l1, Tpgs2, Tpi1, Tpm1, Tpm3, Tpm4, Tpmt, Tprg1l, Tprn, Tpst2, Trabd2b, Traf4, Trak2, Tram1, Trap1, Trappc3, Trappc6b, Trim26, Trmt10a, Trmt61a, Trpv4, Trpv6, Tsc22d1, Tspan11, Tspan12, Tspan13, Tspan15, Tspan18, Tspan5, Tspan9, Ttc19, Ttc7b, Ttc9, Ttyh2, Ttyh3, Tuba3a, Tubb2a, Tubg1, Twf1, Polr1f, Txnl1, Txnrd1, Tyms, Tyro3, Tyrobp, Uaca, Uba1, Uba2, Uba3, Uba5, Ube2d3, Ube2d2b, Ube2f, Ube2i, Ube2l6, Ube2v2, Ube3c, Ubl5, Ubqln1, Ubtd1, Ucp2, Upp1, Uqcc2, Uqcc5, Uqcr10, Uso1, Usp14, Usp15, Uxs1, Uxt, Vangl1, Vapb, Vasp, Vcl, Vdac2, Vdac3, Vegfa, Vmp1, Vom1r54, Vps25, Vps29, Vps33b, Vps37b, Vta1, Vwa1, Ints14, Vwf, Wars1, Bud23, Wdr1, Wdr26, Wdr4, Skic8, Wdr72, Wdr77, Wfdc10a, Wfdc3, Ccn5, Wnk1, Wnt1, Wnt5a, Wscd1, Wwtr1, Xkr5, Xpo5, Xpot, Xrcc5, Yaf2, Yif1a, Ykt6, Yrdc, Ythdf2, Ywhag, Ywhah, Ywhaq, Ywhaz, Tut7, Zdhhc16, Zdhhc18, Zdhhc23, Zfand2a, Zfp185, Zfp280b, Zfp367, Zfp592, Zfp706, Zgpat, Zmat2, Zmat3, Zw10 (PMID 30047161)
- 1700009N14Rikl, Abcc3, Acsm3, Adgra1, Adm, Agap3, Agl, Agtpbp1, Ak7, Alpl, Amy1, Amy2a3, Angel2, Ankrd12, Ankrd13d, Ankrd55, Apoa2, Apol7bl1, Aqp3, Arhgap1, Arhgef26, Arid3a, Arl9, Aspg, Aspn, Atg2b, Atoh7, Atp2b3, Atp6v1g3, Atp7a, Bst1, C1ql3, C1r, C1s, C3h11orf91, C4b, C8h11orf97, Camk2a, Ca3, Card9, Cars1, Catsper2, Ccar1, Ccno, Cd8a, Cd96, Cda, Cdkl5, Cdkn2a, Cebpa, Cenpt, Cep41, Cfap126, Cfap144, Chrdl1, Col2a1, Cpxm1, Creb1, Crebl2, Crip1, Crispld2, Crocc, Ctsql2, Cttnbp2nl, Cubn, Cxhxorf38, Cyp2a1, Dcaf5, Ddias, Deup1, Diaph1, Dido1, Dnah1, Dnajc30, Dnal1, Dnali1, Drc1, Dynlrb2, Ecel1, Efna4, Eps8l2, F2rl3, F8, Fbn2, Fcrl2, Fga, Frey1, Fstl3, Fundc2, Fzr1, Gabre, Galnt3, Gast, Gata5, Gbx2, Ggta1, Ghrh, Glis1, Got1l1, Gper1, Grk3, Grm1, Gstt1, Hao1, Hcst, Hdac10, Hdc, Hes2, Hk1, Hmgcs2, Hspa12b, Hspa9, Hspb1, Igfbp3, Il1r1, Incenp, Inhbc, Iqub, Isl2, Isy1, Itgb6, Kcne2, Kcnn4, Klra5, Klrb1f, Lcn2, Ldhc, Lhfpl2, Liat1, Lipg, Lrrc23, Lrrc56, Lrrc8e, Maf, Med20, Meg3, Mgll, Mlf1, Mmp19, Morn5, Mttp, Myh6, Ncf1, Nek4, Nme4, Nr4a2, Nradd, Ntn5, Nxn, Odad4 (PMID 22504374)
- P3h3, Pacrg, Palm2akap2, Palmd, Pard3, Pask, Pde11a, Phf1, Pik3r3, Pilra, Plagl1, Plg, Pof1b, Pold3, Pou3f4, Ppl, Ppp4r3a, Prkar2a, Prpf3, Ptk2b, Ptpn22, Rad50, Rai14, Rassf4, Rdh12, Rec114, Ret, Rhbdf2, Rnf7, Ropn1l, Rsph1, Rsph3, Rup2, Scarf2, Scgb1d2, Scn7a, Sctr, Scx, Sec31a, Septin3, Serpinb2, Serpine1, Serping1, Sftpa1, Sftpb, Slc16a1, Slc25a21, Slc28a2, Slc39a4, Slc5a12, Smyd1, Snap29, Sned1, Sox4, Spaca9, Spata46, Spdef, Spink4, Srsf7, Stag2, Stap2, Synpo2, Tacr2, Tbx1, Tdrd7, Tekt3, Tekt4, Tfe3, Tmem212, Tnfsf11, Tnnt2, Tpm2, Ttc23, Ube2z, Uggt1, Vamp5, Veph1, Vim, Wnt16, Zfp68, Zp3 (PMID 22504374)
- Acer2, Acta1, Ahnak, Anpep, Ark2n, Bcl6, Bdnf, Bhlhe40, Bpifb3, Bpifc, Cables1, Cacna1s, Cadps2, Camk1g, Capn12, Cav2, Cchcr1, Ccn4, Cga, Cntn3, Cntn4, Col5a1, Ctdspl, Ctxn2, Dapk1, Ddn, Dio2, Dusp2, Edn1, Efna1, Elac1, Epha7, Fbxo17, Fgf5, Fut1, Fzd1, Gal, Gigyf1, Glra2, Gpatch4, Gpc6, Gpr160, Gpr68, Grip2, Gsg1l, Hmx1, Homer1, Htr4, Hyls1, Id1, Igfbp6, Igfbp7, Igsf1, Il4r, Il6r, Ip6k2, Jag1, Kcnh3, Kcnn3, Kdm3a, Krt2, Krt24, Krt73, Lipogenin, Lmna, Lmo2, Lonrf3, Lrrc27, Lrrc3b, Ltbp2, Lyst, Map3k4, Mas1, Mdga1, Mepe, Mical2, Mpp2, Mroh7, Mtmr2, Nkd2, Olr1454, Or12e9, Or1x2d, Or2a57, Or52e15c, Or8h7, Penk, Per2, Perm1, Phykpl, Pla2g3, Plekha7, Ppil6, Prag1, Prr5, Ptgs2, Rab26, Rad21l1, Rgcc, RGD1562811, Rgs6, RT1-M1-2, RT1-M6-1, RT1-M6-2, Serpina5, Slc22a6, Slc25a28, Slc4a11, Slitrk6, Smpdl3b, Sorcs2, Sowaha, Sox18, Spatc1l, Spta1, St8sia4, Sult6b1, Ervfrd-1, Terc, Tfap2b, Tff1, Tgfb3, Th, Thrb, Tmem220, Tmem91, Tmprss9, Tnfaip2, Tnfaip8, Tnfrsf11a, Tnfrsf12a, Tsfm, Tub, Tyr, UGT1A6, Ugt2b1, Unc13c, Vezf1, Wfdc6a, Xdh, Zbtb16, Zfp831 (PMID 25825206)
- Acad8, Adarb2, Ajap1, Akap11, Akap5, Aplp1, Arhgef9, Arl4c, Asnsd1, Atf2, Atxn7l3b, Cacnb3, Ccdc88a, Ccni, Cct3, Cd99l4, Cdc7, Celf5, Chn1, Chn2, Ddx5, Dnajc12, Dpysl4, Dusp8, Eef1e1, Eif1, Epha6, Fam78b, Gabrb3, Gabrg2, Gnl3, Grm4, Gucy1b1, H3f3c, Hmg20a, Hmgcll1, Hspa8, Ikzf4, Iqsec3, Jade3, Kctd13, Kifap3, Klc1, Lonrf2, Madd, Mapk8ip2, Mcf2l, Micos10, Mrpl57, mt-Co1, Napb, Ncs1, Neto2, Nrip3, Nup107, Nupr2, Pde4dip, Plp1, Pnma8a, Ppial4d, Ppp1r16b, Rab30, Reep1, Rimkla, Rimklb, Rpl24, Rpl3, Rpl31l15, Rpl32, Rpl35, Rpl6, Rps29, Rps8, Rtkn, Rybp, Sarnp, Selenop, Sfxn3, Sgtb, Slain1, Slc1a1, Ssbp3, St3gal5, St8sia2, Stk32c, Stx1a, Sult4a1, Syn2, Synpr, Tcaf1, Thsd7a, Tiprl, Tlcd3b, Tmcc2, Tmem132e, Tmem229b, Trmt1, Usp22, Vps50, Wdr36, Ybx1-ps3, Ydjc, Zfp180, Zfp472, Zfp551, Zfp638, Zwint (PMID 36843608)
- Cbs, Gss, Mir144, Mir15b, Mir199a2, Mir203-1, Mir21, Ski, Smad2, Smad7, Tgfbr2 (PMID 39441382)
- Calb2, Gpx4, Gria3, Nqo1, Otx2, Txn1, Vldlr (PMID 31068541)
- Cdc25a, Ndufa5, Slc2a3, St6galnac3, Ttr, Xrcc1 (PMID 18077114)
- Dio1, Lrp2, Slc5a5, Tg, Tpo, Tshr (PMID 22342233)
- Gsdmd, Il18, Nlrp3 (PMID 37047793)
- Ar, Mapk14 (PMID 29896988)
- Hif1a, Nfe2l2 (PMID 36038036)
- Il6, Tnf (PMID 29796989)
- Apod (PMID 31414343)
- Cybb (PMID 23921912)
- Nfkb1 (PMID 36506574)
- Nos2 (PMID 31463706)
- Pcsk2 (PMID 15585599)
- Pik3r1 (PMID 37295576)
- Tlr2 (PMID 24534949)

The compound affects the expression of mRNA:
- Abcb1a, Abcc6, Abcg5, Abhd1, Abhd14b, Abhd17a, Acaca, Acadl, Aco1, Aco2, Acot12, Acot4, Adam15, Add1, Adh4, Adtrp, Afm, Agt, Agtr1a, Akr1a1, Akr7a2, Akr7a3, Aldh1a1, Aldh1a7, Aldh2, Alkbh7, Ap2m1, Apcs, Apoa4, Apoh, Apool, Arg1, Arl6ip1, Asgr2, Atf5, Atp5f1e, Atp6ap2, Atp6v1a, Atp6v1f, Baat, Bcl6b, Bltp3b, Bmf, Bnip3, Btf3, C1qbp, C1s, C2cd2, C4bpa, C7, C8b, Ca2, Cadps2, Caprin1, Ca3, Casp3, Cbr1, Cdo1, Cept1, Ces2, Cfi, Chp1, Cisd1, Clcn4, Clpp, Clptm1l, Cmbl, Cmpk1, Copg1, Cops4, Coq3, Cox4i1, Cpn1, Cpq, Crem, Csnk2b, Csrp1, Ctnna1, Cyp2a1, Cyp2b2, Cyp2b3, Cyp2d3, Cyp2d4, Cyp2f4, Cyp2j4, Cyp2t1, Cyp3a23-3a1, Cyp3a9, Cyp4a8, Cyp4f6, Dbi, Dcaf11, Dcxr, Decr1, Dexi, Dgat1, Dhcr24, Dhrs4, Dhrs7b, Dhx16, Dmac2l, Dnajc3, Dpp4, Dpyd, Ears2, Echs1, Eci1, Eci2, Eef1g, Ehhadh, Eif4a2, Eif4ebp1, Eif4h, Enc1, Eno1, Enpep, Enpp1, Epcam, Erp29, Esd, Etfb, Faah, Fads2, Fbp1, Fdft1, Fdps, Fdx2, Fmo1, Gamt, Gapdh, Gbe1, Gchfr, Ggh, Gjb1, Gpld1, Gpx1, Gpx4, Grina, Grpel1, Gstt1, Gtf2h5, Gulo, Gzma, H3f3b, Hal, Hao2, Hba-a2, Hbb-b1, Hdc, Hgd (PMID 19483382)
- Hmgn1, Hprt1, Hps5, Hsd17b4, Hsdl2, Htra1, Igf1, Igfals, Igfbp2, Impa1, Inhbe, Isyna1, Itih4, Jak1, Kdelr2, Kdr, Krt8, Lcat, Lcmt1, Lipc, Lox, Lrp3, Man2b1, Map2k2, Masp2, Me1, Mmut, Mro, Mrpl2, Mrpl9, Myadm, Mycbp2, Myo1d, Naa38, Nap1l1, Nat8, Ndrg2, Ndufs5, Ndufv3, Neu2, Nfx1, Nipal2, Nit1, Nme2, Nr1i3, Nr3c1, Oaf, Obp3, Ogdh, Olr59, Ostc, Otc, Pabpc4, Paics, Pccb, Pcsk6, Pctp, Pc, Pdcl3, Pdia3, Pdia6, Pex19, Pgam1, Pgrmc1, Phyh, Pigp, Pklr, Plbd1, Plg, Pls3, Pon2, Ppdpf, Prdx2, Prdx6, Proc, Prpsap1, Psma6, Psmb1, Psmb3, Psmc1, Psmc3, Psmc5, Psmd1, Psmd4, Ptms, Ptprf, Pttg1ip, Pygl, Pzp2, Rab5if, Rida, Rnase4, Rnf103, Rnps1, Rpl11, Rpl13, Rpl15, Rpl17, Rpl23, Rpl3, Rpl32, Rpl4, Rpn2, Rps14, Rps18, Rps19, Rps20, Rps3a, Rps6, Rps8, Rras2, RT1-S3, S1pr1, Sbspon, Sdc2, Sdhc, Sdhd, Serinc3, Serpina1, Serpina10, Serpina4, Serpinf2, Sfxn1, Shmt2, Slc22a1, Slc23a1, Slc25a13, Slc25a3, Slc27a2, Slc39a8, Slc46a1, Slc66a2, Slc6a6, Slco1a1, Sppl2a, Srm, Srprb, Ssx2ip, St3gal6, St6gal1, Suclg1, Surf4, Synj2bp, Tgfbi, Thnsl2, Timm21, Tkfc, Tmbim1, Tmbim6, Tmco1 (PMID 19483382)
- Tmed2, Tmed7, Tmem123, Tmem97, Txn1, Txnl1, Uba52, Ube2n, Ufd1, Ugt1a1, Uqcr11, Vnn1, Wdr26, Ywhag, Zdhhc23, Zwint (PMID 19483382)
- Adgrl3, Ak8, Alx3, Amigo2, Amn, Angptl2, Ano2, Anxa4, Arhgap42, Arhgef25, Ass1, Atad2, B3gat2, Bcan, Bdh2, Bmp2, C1qtnf1, C4b, Cabcoco1, Cacna1s, Calb2, Calcb, Casq2, Cbln2, Drc12, Ccdc42, Cd38, Cd83, Cdh8, Cdh9, Cdkn1c, Cep55, Cfap161, Cfap210, Cfap43, Cftr, Chia, Chrm3, Cimap1b, Clcf1, Cldn14, Clec12b, Clrn1, Cntn2, Col11a1, Col1a2, Col2a1, Col3a1, Col6a5, Colec12, Cpne4, Crip1, Crygd, Cst6, Ctnnal1, Cwh43, Dbh, Ddr2, Defb10, Dhcr7, Dnai2, Dok5, Dpf1, E2f8, Echdc2, Eln, Emp1, Epb41l5, Epha7, Ephb1, Ephb2, Ephb3, Etv5, Ezr, Sack1d, Fbn1, Fbxo17, Fcrla, Fgf5, Filip1, Fkbp5, Frem3, Gask1b, Gbp5, Gckr, Gdf10, Gfap, Glra2, Glycam1, Gria4, Grm1, H19, H1f1, H1f5, H3c15, Hmgb1, Hpcal1, Igfbp4, Igsf1, Inpp4b, Iqub, Itga10, Itgb7, Jun, Kcnh8, Kcnk2, Kcnmb4, Kcnn3, Klf5, Klhdc8a, Klhl1, Krt73, Lbhd2, Lepr, Lrp2, Lrrc46, Lrrc71, Lypd6b, Mab21l1, Mast3, Mei1, Mical2, Morn5, Mov10, Mrgprf, Myl4, Mylk, Myo1e, Ngfr, Nherf4, Npc1, Npy, Nradd, Nrsn1, Nwd2, Onecut1, Or13a25, Parm1, Pcdh11x, Pcsk4, Pdlim1, Peli2, Phkg1, Pkp1, Plch1, Plin3, Plscr5, Pml, Pnoc, Pou2f2 (PMID 24780913)
- Prag1, Prkcd, Prodh2, Prr16, Prss12, Prss22, Prss39, Prtg, Rad51, Rbm24, Rnd1, Rspo3, Rwdd2a, S100a4, Scn5a, Scn9a, Scrt2, Scube1, Scx, Sema4b, Sema5a, Sema6d, Sftpb, Slc12a8, Slc16a11, Slc18a2, Slc22a4, Slc24a4, Slc35d2, Slc35f4, Slco5a1, Snca, Sntg2, Spaca9, Sphk1, Sphkap, Spry4, Spta1, Sstr2, St6galnac3, Stxbp6, Synpr, Tcf3, Thrb, Thsd7a, Tiam1, Tmem200a, Tmem200c, Tmem212, Tmem266, Tmod4, Tmprss9, Tnfaip8, Tnfrsf19, Tox3, Trim59, Trmt9b, Tshz3, Ucp2, Wdr27, Wdr86, Wfs1, Wnt5a, Xkr8, Ybx3, Zic5, Zmat4, Znfx1 (PMID 24780913)
- Atf6, Cat, Ddit3, Eif2ak3, Hspa5, Sod1, Sod2 (PMID 36038036)
- Amh, Clu, Inhbb, Shbg, Thra (PMID 7819453)
- Adamts9, Dusp6, Or2h2, Pbld1 (PMID 25825206)
- Arc, Bdnf, Klf9 (PMID 26606422)
- Mb (PMID 25098716)
- Prl7d1 (PMID 25499719)

The compound results in increased methylation of promoter:
- Acsl4, Amigo3, Apoe, Arc, Arhgef2, Arx, Atp2b2, Baiap2, Barhl2, Bcan, Bmp3, Cdon, Cebpb, Chrm2, Cntn2, Creb1, Cxcr4, Dab2ip, Dao, Dapk3, Dll4, Egf, Epha5, Epha7, Fes, Fgf13, Fgf2, Fzd9, Hes5, Id2, Igf1, Insr, Kdm2b, Kdm6b, Lhx5, Mas1, Ndel1, Neurod6, Numbl, Psen1, Ptpru, Pvalb, Reln, Rita1, Robo3, Ror2, Sema3c, Shh, Six4, Slc6a4, Tfap2c, Th, Thrsp, Tlr2, Vegfa, Vsx1, Wdpcp, Wnt16, Wnt7b, Wnt8b, Wnt9a (PMID 33150595)

The compound results in increased expression of protein:
- Bcl2, Hras, Pik3ca, Vegfa (PMID 35101570)
- Dcc, Gfap, Ret, Vim (PMID 22504374)
- Alb, Hspd1, Rnf141 (PMID 19059321)
- Calb1, Rbfox3, Reln (PMID 20347957)
- Ccnd1, Kdr, Pik3r1 (PMID 37295576)
- Gpt, Il6, Tnf (PMID 34047416)
- Gsdmd, Nlrp3 (PMID 37047793)
- Apod (PMID 31414343)
- Casp3 (PMID 34234489)
- Hif1a (PMID 36038036)
- Il1b (PMID 29796989)
- Nos1 (PMID 31463706)
- Star (PMID 20924043)
- Tshb (PMID 15862623)

The compound results in decreased expression of protein:
- Kdr, Mcm7, Ptgs2, Vegfa (PMID 25298361)
- Ctsb, Tg (PMID 39441382)
- Ifng, Nos2 (PMID 24534949)
- Ar (PMID 29896988)
- Bdnf (PMID 35869475)
- Camk4 (PMID 29796989)
- Cdk5r1 (PMID 22987596)
- Cebpb (PMID 26459835)
- Kiss1 (PMID 27902923)
- Mmp2 (PMID 33462684)
- Necap1 (PMID 19059321)
- Sirt1 (PMID 34609722)
- Tpt1 (PMID 31885695)

The compound affects the expression of protein:
- Atf4, Ddit3, Hspa5, Sod1 (PMID 36038036)
- Kdr, Vegfa (PMID 25499719)
- Mif (PMID 24534949)

The compound results in decreased activity of protein:
- Aadat, Kyat1 (PMID 32663543)
- Cat (PMID 34047416)
- Pon1 (PMID 15386442)
- Tpo (PMID 22342233)

The compound results in increased expression of:
- Mir495, Mir543 (PMID 38070162)
- MIR1236 (PMID 31885695)
- Mir489 (PMID 33603838)
- MIR624 (PMID 34609722)

The compound results in increased methylation of gene:
- Agtpbp1, Cyp46a1, Shisa7 (PMID 37926403)

The compound results in increased phosphorylation of protein:
- Akt1 (PMID 35101570)

The compound results in increased activity of protein:
- Cat (PMID 29896988)

Interactions in context:
- Thyroxine inhibits the reaction [the compound results in decreased activity of AADAT protein] (PMID 32663543)
- haizao yuhu inhibits the reaction [the compound results in increased expression of AKT1 mRNA] (PMID 37295576)
- the compound results in increased expression of and results in increased phosphorylation of AKT1 protein (PMID 37295576)
- Thyroxine inhibits the reaction [the compound results in increased expression of AKT1 mRNA] (PMID 37295576)
- Thyroxine inhibits the reaction [the compound results in increased expression of and results in increased phosphorylation of AKT1 protein] (PMID 37295576)
- Thyroxine inhibits the reaction [the compound results in increased phosphorylation of AKT1 protein] (PMID 35101570)
- xiaoluowan inhibits the reaction [the compound results in increased phosphorylation of AKT1 protein] (PMID 35101570)
- Thyroxine affects the reaction [the compound affects the expression of AMH mRNA] (PMID 7819453)
- Triiodothyronine affects the reaction [the compound affects the expression of AMH mRNA] (PMID 7819453)
- thymoquinone inhibits the reaction [the compound results in decreased expression of AR protein] (PMID 36506574)
- Thyroxine inhibits the reaction [the compound results in increased expression of BCL2 protein] (PMID 35101570)
- xiaoluowan inhibits the reaction [the compound results in increased expression of BCL2 protein] (PMID 35101570)
- Dimethyl Fumarate inhibits the reaction [the compound results in decreased expression of BDNF mRNA] (PMID 35869475)
- Dimethyl Fumarate inhibits the reaction [the compound results in decreased expression of BDNF protein] (PMID 35869475)
- Thioctic Acid affects the reaction [the compound results in increased expression of CALB2 mRNA] (PMID 31068541)
- thymoquinone inhibits the reaction [the compound results in increased expression of CASP3 protein] (PMID 34234489)
- the compound results in decreased expression of and results in decreased activity of CAT protein (PMID 26459835)
- syringic acid inhibits the reaction [the compound results in decreased activity of CAT protein] (PMID 34047416)
- thymoquinone inhibits the reaction [the compound results in decreased expression of CAT mRNA] (PMID 34234489)
- Thyroxine inhibits the reaction [the compound results in decreased activity of CAT protein] (PMID 34047416)
- haizao yuhu inhibits the reaction [the compound results in increased expression of CCND1 mRNA] (PMID 37295576)
- haizao yuhu inhibits the reaction [the compound results in increased expression of CCND1 protein] (PMID 37295576)
- [diisopropanolnitrosamine co-treated with the compound] results in increased expression of CP protein (PMID 19497425)
- thymoquinone inhibits the reaction [the compound results in decreased expression of CTNNB1 mRNA] (PMID 34234489)
- [Thioctic Acid co-treated with the compound] results in increased expression of DAB1 mRNA (PMID 31068541)
- [isoquercitrin analog co-treated with the compound] results in decreased expression of FOS mRNA (PMID 31068541)
- [Thioctic Acid co-treated with the compound] results in decreased expression of FOS mRNA (PMID 31068541)
- [Thioctic Acid co-treated with the compound] results in increased expression of GAD1 mRNA (PMID 31068541)
- the compound inhibits the reaction [Thyroxine results in increased activity of GPD2 protein] (PMID 6723573)
- syringic acid inhibits the reaction [the compound results in increased expression of GPT protein] (PMID 34047416)
- Thyroxine inhibits the reaction [the compound results in increased expression of GPT protein] (PMID 34047416)
- isoquercitrin analog inhibits the reaction [the compound results in increased expression of GRIA3 mRNA] (PMID 31068541)
- [Thioctic Acid co-treated with the compound] results in increased expression of GRIN2A mRNA (PMID 31068541)
- [the compound results in increased abundance of Thyroxine] which results in increased expression of HES1 mRNA (PMID 15862623)
- [the compound results in increased abundance of Thyroxine] which results in increased expression of HES5 mRNA (PMID 15862623)
- Thyroxine inhibits the reaction [the compound results in increased expression of HRAS protein] (PMID 35101570)
- xiaoluowan inhibits the reaction [the compound results in increased expression of HRAS protein] (PMID 35101570)
- thymoquinone inhibits the reaction [the compound results in decreased expression of IL10 mRNA] (PMID 34234489)
- [isoquercitrin analog co-treated with the compound] results in increased expression of IL1A mRNA (PMID 31068541)
- [Thioctic Acid co-treated with the compound] results in increased expression of IL1A mRNA (PMID 31068541)
- Triiodothyronine inhibits the reaction [the compound results in increased expression of IL1B protein] (PMID 29796989)
- syringic acid inhibits the reaction [the compound results in increased expression of IL6 protein] (PMID 34047416)
- Thyroxine inhibits the reaction [the compound results in increased expression of IL6 protein] (PMID 34047416)
- Triiodothyronine inhibits the reaction [the compound results in increased expression of IL6 mRNA] (PMID 29796989)
- [Fructose co-treated with the compound] results in increased expression of INS1 protein (PMID 25882089)
- the compound inhibits the reaction [TG protein affects the localization of IYD protein] (PMID 30814441)
- the compound inhibits the reaction [TSHB protein results in increased expression of IYD mRNA] (PMID 30814441)
- haizao yuhu inhibits the reaction [the compound results in increased expression of KDR mRNA] (PMID 37295576)
- haizao yuhu inhibits the reaction [the compound results in increased expression of KDR protein] (PMID 37295576)
- Thyroxine inhibits the reaction [the compound results in decreased activity of KYAT1 protein] (PMID 32663543)
- Copper deficiency inhibits the reaction [[diisopropanolnitrosamine co-treated with the compound] results in increased expression of MKI67 protein] (PMID 19497425)
- Copper inhibits the reaction [[diisopropanolnitrosamine co-treated with the compound] results in increased expression of MKI67 protein] (PMID 19497425)
- [diisopropanolnitrosamine co-treated with the compound] results in increased expression of MKI67 protein (PMID 19497425)
- the compound inhibits the reaction [Aminopropionitrile results in increased expression of MMP2 protein] (PMID 33462684)
- the compound inhibits the reaction [Aminopropionitrile results in increased expression of MMP9 protein] (PMID 33462684)
- [isoquercitrin analog co-treated with the compound] results in decreased expression of NFKB1 mRNA (PMID 31068541)
- [Thioctic Acid co-treated with the compound] results in decreased expression of NFKB1 mRNA (PMID 31068541)
- thymoquinone inhibits the reaction [the compound results in increased expression of NFKB1 mRNA] (PMID 36506574)
- the compound inhibits the reaction [Monocrotaline results in increased expression of NPPB protein] (PMID 36942326)
- isoquercitrin analog inhibits the reaction [the compound results in increased expression of NQO1 mRNA] (PMID 31068541)
- Thioctic Acid inhibits the reaction [the compound results in increased expression of NQO1 mRNA] (PMID 31068541)
- the compound promotes the reaction [NR5A1 protein binds to STAR promoter] (PMID 20924043)
- the compound results in decreased expression of and results in decreased phosphorylation of NRGN protein (PMID 29796989)
- Triiodothyronine inhibits the reaction [the compound results in decreased expression of and results in decreased phosphorylation of NRGN protein] (PMID 29796989)
- Triiodothyronine inhibits the reaction [the compound results in decreased expression of NRGN mRNA] (PMID 29796989)
- Potassium Iodide inhibits the reaction [the compound results in increased expression of and results in increased activity of ODC1 protein] (PMID 8882155)
- the compound inhibits the reaction [Thyroxine results in increased activity of ODC1 protein] (PMID 6723573)
- the compound results in increased expression of and results in increased activity of ODC1 protein (PMID 8882155)

Compound: Propylthiouracil (MeSH D011441)
